Purine synthesis in Thermotoga maritima MSB8
Subsystem of Published model T_Maritima, a genome-scale metabolic model of Thermotoga maritima MSB8. It holds 3 reactions and 3 genes.
The model file names no subsystems; reactions are grouped by the subsystem or pathway that their identifiers have in BiGG, VMH, KEGG or MetaCyc, so a group may be only a fragment of its pathway.

1. phosphoribosylglycinamide synthetase (PRAGS)
   ATP + Glycine + 5-Phospho-beta-D-ribosylamine → ADP + N1-(5-Phospho-D-ribosyl)glycinamide + H+ + Phosphate  (cytoplasm)
   Genes: TM_1250

2. phosphoribosylglycinamide formyltransferase, irreversible (GARFTi)
   10-Formyltetrahydrofolate + N1-(5-Phospho-D-ribosyl)glycinamide → N2-Formyl-N1-(5-phospho-D-ribosyl)glycinamide + H+ + 5,6,7,8-Tetrahydrofolate  (cytoplasm)
   Genes: TM_1248

3. phosphoribosylaminoimidazolesuccinocarboxamide synthase (PRASCS)
   5-amino-1-(5-phospho-D-ribosyl)imidazole-4-carboxylate + L-Aspartate + ATP ⇌ (S)-2-[5-Amino-1-(5-phospho-D-ribosyl)imidazole-4-carboxamido]succinate + ADP + H+ + Phosphate  (cytoplasm)
   Genes: TM_1243

Genes: TM_1248, TM_1250, TM_1243